Terpenoid biosynthesis in Capsicum annuum (Capsicum pepper)

Class: Secondary metabolite biosynthesis

Member: 5-epiaristolochene synthase, gene EAS, UniProt O65323, EC 4.2.3.61
  (2E,6E)-farnesyl diphosphate = (+)-5-epi-aristolochene + diphosphate [RHEA:28635] PMID:9816674
  Cofactors: Mg(2+)
  Location: Cytoplasm
